Decrease, Adenosine triphosphate pool leads to Increase, Mortality
Key event relationship 2096, AOP-Wiki
Upstream event: Decrease, Adenosine triphosphate pool
Downstream event: Increase, Mortality

Part of:
- Excessive reactive oxygen species production leading to mortality (2) (AOP 328)
- Excessive reactive oxygen species production leading to mortality (3) (AOP 329)